Solute carrier family 2, facilitated glucose transporter member 2 (Monosaccharide-sensing protein 1, MSSP1, UniProt Q96290)

Organism: Arabidopsis thaliana

Transport:
D-Glucose: Liver, Hepatocyte, Cytosol => Blood Vessel; transporter in Liver, Hepatocyte, Cell Membrane